SWS2 (SGD:S000005025)
GO-CAM causal activity model. Organism: Saccharomyces cerevisiae S288C.

Annotated activities:
- SWS2 acts in mitochondrial translation [curator inference: PMID 12392552]
- SWS2 has structural constituent of ribosome [direct assay: PMID 28154081]
Other statements:
- SWS2 (part of mitochondrial small ribosomal subunit) [direct assay: PMID 28154081]